2-(allylthio)pyrazine
Rattus norvegicus, Comparative Toxicogenomics Database, MeSH C104935

2-(allylthio)pyrazine results in decreased activity of protein:
- Cyp2e1 (PMID 9065729)

2-(allylthio)pyrazine results in decreased expression of mRNA:
- Cyp2e1 (PMID 9065729)

2-(allylthio)pyrazine results in decreased expression of protein:
- Cyp2e1 (PMID 9065729)

Interactions in context:
- 2-(allylthio)pyrazine inhibits the reaction [CYP2E1 protein results in increased hydroxylation of 4-nitrophenol] (PMID 9065729)
- 2-(allylthio)pyrazine inhibits the reaction [Isoniazid results in increased expression of CYP2E1 protein] (PMID 9065729)
